# PdxQ3 regulon

Organism: Burkholderia phymatum STM815
Source: RegPrecise 3
Regulator type: Transcription factor
Size: 1 genes in 1 operons
Method: comparative genomics reconstruction; positions are relative to the first gene's start codon

Regulated operons:
- PF01965. Site: GATGTATT-(1)-ATGACAAT-(6)-ATTGTAAT at -82 (score 12.4). Genes: PF01965 (Bphy_5570): ThiJ/PfpI domain-containing protein.

Biological process: Metabolite transport; Pyridoxine/pyridoxal homeostasis
Regulator family: GntR/MocR
Regulator locus tag: Bphy_5571
Regulog: PdxQ3 - Burkholderia
